Acyl-sn-glycerol 3-phosphate (cpd19029) in ModelSEED biochemistry

KEGG C03849; BiGG 1ag3p_SC

Formed in:
- Glycerol-3-phosphate + Acyl-CoA <=> CoA + Acyl-sn-glycerol 3-phosphate (rxn30134)
- ATP + Acylglycerol <=> ADP + Acyl-sn-glycerol 3-phosphate (rxn39417)
Consumed in:
- Acyl-CoA + Acyl-sn-glycerol 3-phosphate <=> CoA + 12dag3p_BS (rxn30196)